Malathion: biotransformation pathway (enviPath, community package)

Malathion is an organophosphate pesticide commonly used in the United States for controlling mosquito populations. The toxicity of malathion is low but acute exposure in high doses may cause a variety of symptoms including nausea, dizziness, or confusion. Malaoxon is a potent cholinesterase inhibitor that can be formed from malathion under certain conditions. Exposure to malaoxon can lead to complications in the central nervous system (Edwards, 2006. US Environmental Protection Agency - Prevention, Pesticides and Toxic Substances EPA 738-R-06-030). The predominant biodegradation pathway for malathion involves formation of mono- and diacid metabolites through carboxylesterase activity. Oxidative desulfurization and demethylation leads to complete mineralization. Other minor routes of metabolism include initial oxidation to remove sulfur and methyl groups ([http://www.ncbi.nlm.nih.gov/pubmed/402103|Laveglia and Dahm, 1977]). Pseudomonas aeruginosa AA112 is able to use malathion as a sole carbon source. [http://www.ncbi.nlm.nih.gov/pubmed/17896475|Abo-Amer (2007)] observed the formation of diethylsuccinate and succinate metabolites. The intermediate steps in this pathway have not been characterized. However, the reduction of -SH to -H (diethyl 2-mercaptosuccinate -> diethylsuccinate) may be abiotic ([http://www.ncbi.nlm.nih.gov/pubmed/12713326|Hebting et al., 2003]).

Transformation steps:
1. Thiophosphate ([O-]P(=S)([O-])[O-]) => Phosphate (O=P([O-])([O-])[O-])
2. Malathion (CCOC(=O)CC(C(=O)OCC)SP(=S)(OC)OC) => Methanol (CO)
3. Malathion (CCOC(=O)CC(C(=O)OCC)SP(=S)(OC)OC) => Ethanol (CCO)
4. Malathion (CCOC(=O)CC(C(=O)OCC)SP(=S)(OC)OC) => Diethyl malate (CCOC(=O)CC(C(=O)OCC)O)
5. Malathion (CCOC(=O)CC(C(=O)OCC)SP(=S)(OC)OC) => Malaoxon (CCOC(=O)CC(C(=O)OCC)SP(=O)(OC)OC)
6. Methylphosphate (COP(=O)([O-])[O-]) => Methanol (CO)
7. S-(Diethylsuccinyl)-phosphorothioate (CCOC(=O)CC(C(=O)OCC)SP(=O)([O-])[O-]) => Phosphate (O=P([O-])([O-])[O-])
8. Dimethyldithiophosphate (COP(=S)(OC)S) => Dimethylthiophosphate (COP(=S)([O-])OC)
9. Diethyl 2-mercaptosuccinate (CCOC(=O)CC(C(=O)OCC)S) => Diethyl succinate (CCOC(=O)CCC(=O)OCC)
10. Malathion dicarboxylate (COP(=S)(OC)SC(CC(=O)[O-])C(=O)[O-]) => Oxaloacetate (C(C(=O)C(=O)[O-])C(=O)[O-])
11. Malathion monocarboxylate (CCOC(=O)C(CC(=O)[O-])SP(=S)(OC)OC) => Ethanol (CCO)
12. Methylthiophosphate (COP(=S)([O-])[O-]) => Methanol (CO)
13. Malaoxon (CCOC(=O)CC(C(=O)OCC)SP(=O)(OC)OC) => S-(Diethylsuccinyl)-O-methylphosphorothioate (CCOC(=O)CC(C(=O)OCC)SP(=O)([O-])OC)
14. Dimethylthiophosphate (COP(=S)([O-])OC) => Dimethylphosphate (COP(=O)([O-])OC)
15. Dimethylthiophosphate (COP(=S)([O-])OC) => Methanol (CO)
16. Diethyl succinate (CCOC(=O)CCC(=O)OCC) => Ethyl succinate (CCOC(=O)CCC(=O)[O-])
17. S-(Diethylsuccinyl)-O-methylphosphorothioate (CCOC(=O)CC(C(=O)OCC)SP(=O)([O-])OC) => Methanol (CO)
18. Dimethylphosphate (COP(=O)([O-])OC) => Methanol (CO)
19. Ethyl succinate (CCOC(=O)CCC(=O)[O-]) => Succinate (C(CC(=O)[O-])C(=O)[O-])